Pathway figure: Immune-Related Molecular Profiling of Thymoma With Myasthenia Gravis
Paper: Immune-Related Molecular Profiling of Thymoma With Myasthenia Gravis. Jinman Zhuang, et al. Front Genet. 2021;12:756493. PMC8580862, F9
Candidate Homo sapiens genes, from OCR of the figure and alias matching: E2F4, SKP2, ORC4, SMAD2, SMAD3, SMAD4, CDK2, MDM2, PCNA, CYC1, CDK7, CDC45, CD7, CDC25A, BUB1, MYLIP, MYL1, BUB3, SMC3, STAR, CDC20, CDH1

Caption: Pathway of cell cycle. Note: Visualization of a pathway significantly enriched by KEGG analysis and performed in “pathview” of R software.
